Glycine biosynthesis in Shewanella sediminis (strain HAW-EB3)

Class: Amino-acid biosynthesis

Sub-pathway: glycine from L-serine
Step 1 of 1: Serine hydroxymethyltransferase, gene glyA (Ssed_1271), UniProt A8FSQ9, EC 2.1.2.1
  (6R)-5,10-methylene-5,6,7,8-tetrahydrofolate + glycine + H2O = (6S)-5,6,7,8-tetrahydrofolate + L-serine [RHEA:15481]
  Cofactors: pyridoxal 5'-phosphate
  Location: Cytoplasm
  Function: Catalyzes the reversible interconversion of serine and glycine with tetrahydrofolate (THF) serving as the one-carbon carrier. This reaction serves as the major source of one-carbon groups required for the biosynthesis of purines, thymidylate, methionine, and other important biomolecules. Also exhibits THF-independent aldolase activity toward beta-hydroxyamino acids, producing glycine and aldehydes, via a retro-aldol mechanism.
  Evidence for the pathway: by sequence model
